Simplified diagram of the sphingolipid biosynthesis pathway in S
Regulation of Ceramide Synthase by Casein Kinase 2-dependent Phosphorylation in Saccharomyces cerevisiae. Tara Fresques, et al. J Biol Chem. 2015 Jan 16;290(3):1395-1403. PMC4340386, FIGURE 1

Simplified diagram of the sphingolipid biosynthesis pathway in S. cerevisiae, including regulation of distinct steps within the pathway proposed to be regulated by TORC1/Ypk1/2 signaling (A) and proposed direct regulation of CerS by CK2 (B). In A, the dotted box denotes reactions that compose the so-called ceramide-LCBP rheostat. The major complex sphingolipids in yeast are indicated: inositol phosphorylceramide (IPC), mannose inositol phosphoceramide (MIPC), and mannose-(inositol phosphate)2 ceramide (M(IP)2C). Other components are as described throughout the text.

Candidate Homo sapiens genes, from OCR of the figure and alias matching: ACY1, ORM1, SIM2, SIM1
